Pathway figure: Effects of various azo dyes on GI health
Paper: Food Additives: Emerging Detrimental Roles on Gut Health. Tyler Seto, et al. FASEB J. 2025 Jul 07;39(13). PMC12232514, F1
Text mining of the figure suggests these Homo sapiens genes: IK, DYRK3, NLRP3, MYLK, MYLK2, MYLK3, IL37, IL23A, CD4, IRF6, IL1A, IL1B, IL18

Caption: The effects of various azo dyes on GI health. (A) He et al. reported that azo reduction of Allura Red (AR) and Sunset Yellow (SY) by B. ovatus and E. faecalis produced the metabolite ANSA‐Na, leading to an IL‐23‐dependent colitis mediated by CD4+ T‐cells and IFN‐γ production [23]. (B) Kwon et al. identified that chronic AR exposure promoted experimental colitis via colonic 5‐HT in both a gut microbiota‐dependent and ‐independent pathway and by decreasing intestinal barrier integrity through MLCK [24]. (C) Zahran and colleagues showed that SY exposure activated the NLRP3 inflammasome, leading to the production of IL‐18 and IL‐1β and inducing microbial dysbiosis, which resulted in increased LPS production and impaired barrier function via altered adherens junction (AJ) complexes [25]. Image created in BioRender
